The Reduced Folate Carrier (RFC) Family (TC 2.A.48)
===================================================

Transporter Classification Database family. Class 2: Electrochemical Potential-driven Transporters; subclass 2.A: Porters (uniporters, symporters, antiporters). Superfamily: Major Facilitator (MFS) Superfamily.

Proteins of the RFC family have been characterized only from animals, but homologues can also be found in other eukaryotes such as slime molds (2.A.48.3.1) and Giardia (2.A.48.4.1). They have been sequenced from several mammals and from the worm, Caenorhabditis elegan, as well as the fly, Drosophila melanogaster. Humans have at least two RFC family paralogues, and C. elegans has three. All homologues exhibit a high degree of sequence similarity with each other. They are usually 500-600 amino acyl residues long and possess 12 putative transmembrane α-helical spanners (TMSs). Evidence for a 12 TMS topology has been published for a human RFC. RFCs take up folate, reduced folate, derivatives of reduced folate and the drug, methotrexate. Residues in the first TMS and in the region between TMSs 1, 2 and 11 appear to play a role in substrate recognition (Flintoff et al., 2003; Hou et al., 2005). The large cytoplasmic loop between TMSs 6 and 7 is required for stability and efficient transport. Reduced folate carrier (RFC) is cytotoxic to animal cells under conditions of severe folate deprivation (Ifergan et al., 2008).

Mammals possess at least three folate transporters: the RFC (KB = 100 nM; KM = 1 μM) described here as well as a lower affinity system and a higher affinity system. The RFC appears to transport reduced folate and various derivatives by an energy-dependent, pH-dependent, Na+-independent mechanism. Folate:H+ symport, folate:OH- antiport and folate:anion antiport mechanisms have been proposed. Intracellular anions are able to promote folate derivative uptake. A bidirectional anion antiport mechanism for RFC family members is favored. In support of this notion, RFC1 has been shown to catalyze efflux of thiamin pyrophosphate (TPP) (Zhao et al., 2001; Visentin et al., 2012).

The human thiamine transporter is a member of the RFC family. The transporter is highly specific for thiamine and is not inhibited by other organic cation. It transports thiamine by a Na+-independent pmf-dependent process. Folates are not substrates of this system.

The generalized transport reaction(s) catalyzed by the proteins of the RFC family is/are probably: Folate derivative (out) + anion (in) ⇌ folate derivative (in) + anion (out). or Thiamine (out) + nH+ (out) ⇌ thiamine (in) + nH+ (in)